Relations of Homo sapiens UQCRB in Recon X, through Pathway Commons
These relations were computed from reaction records, so a cited paper may support only one of the underlying steps.

UQCRB catalyses a step that follows the step catalysed by ALDH1B1 [PMID 10453733, 11047755]; ALDH2 [PMID 10453733, 11047755]; ALDH3A2 [PMID 10453733, 11047755]; ALDH7A1 [PMID 10453733, 11047755]; ALDH9A1 [PMID 10453733, 11047755]; CYB5D1 [PMID 18831974]; SUOX [PMID 14729666]; VNN1 [PMID 10453733, 11047755]; VNN2 [PMID 10453733, 11047755]; VNN3P [PMID 10453733, 11047755].
UQCRB catalyses a step that precedes the step catalysed by ALDH1B1 [PMID 10453733, 11047755]; ALDH2 [PMID 10453733, 11047755]; ALDH3A2 [PMID 10453733, 11047755]; ALDH7A1 [PMID 10453733, 11047755]; ALDH9A1 [PMID 10453733, 11047755]; CYB5D1 [PMID 18831974]; SUOX [PMID 14729666]; VNN1 [PMID 10453733, 11047755]; VNN2 [PMID 10453733, 11047755]; VNN3P [PMID 10453733, 11047755].
UQCRB controls consumption of ferrocytochrome c; phenylacetaldehyde [PMID 17379813, 18621017]; phenylacetate [PMID 17379813, 18621017].
UQCRB controls production of ferricytochrome c; phenylacetaldehyde [PMID 17379813, 18621017]; phenylacetate [PMID 17379813, 18621017].
UQCRB is in a complex with CYC1 [PMID 10066163, 14681455, 16937356, 28844695]; UQCR10 [PMID 10066163, 14681455, 16937356, 28844695]; UQCR11 [PMID 10066163, 14681455, 16937356, 28844695]; UQCRC1 [PMID 10066163, 14681455, 16937356, 28844695]; UQCRC2 [PMID 10066163, 14681455, 16937356, 28844695]; UQCRFS1; UQCRH [PMID 10066163, 14681455, 16937356, 28844695]; UQCRQ [PMID 10066163, 14681455, 16937356, 28844695].